LINC00499 (Homo sapiens): relations recorded in Comparative Toxicogenomics Database
Pathway Commons computed the links between genes from records about chemicals. Many just mean that two genes share a chemical or a treatment in the cited papers.

LINC00499 has its state changed by AQP7 [PMID 11972053, 32406909]; AQP9 [PMID 11972053, 19341753, 32406909]; AS3MT [PMID 28537708, 32406909]; CTSL [PMID 23968587, 32406909]; GSTO1 [PMID 16930657, 32406909]; PNP [PMID 12928150, 19248796, 32406909]; SLCO1B1 [PMID 16479312, 32406909].
LINC00499 is affected by arsenite(3-) [PMID 32406909].
LINC00499 is in a complex with G3BP1.